Organism: Homo sapiens
Source: HGNC, mainclass

Members (68):
- ALKBH8, BCDIN3D, BUD23, CDK5RAP1, CDKAL1, CMTR1, CMTR2, DIMT1, DNMT1, DNMT3A, DNMT3B, DNMT3L, EMG1, FBL, FBLL1, FTSJ1, FTSJ3, HENMT1, LCMT2, MEPCE, METTL1, METTL14, METTL15, METTL16, METTL2A, METTL2B, METTL3, METTL4, METTL5, METTL6, METTL8, MRM1, MRM2, MRM3, NOP2, NSUN2, NSUN3, NSUN4, NSUN5, NSUN6, NSUN7, PCIF1, RNMT, RRP8, SPOUT1, TARBP1, TFB1M, TFB2M, TGS1, THUMPD2
- THUMPD3, TRDMT1, TRMT1, TRMT10A, TRMT10B, TRMT10C, TRMT11, TRMT13, TRMT1L, TRMT2A, TRMT2B, TRMT44, TRMT5, TRMT61A, TRMT61B, TRMT9B, TYW3, ZCCHC4

Category: DNA/RNA methyltransferases